Text mining of the figure suggests these Homo sapiens genes: HGF, EGF, PTEN, SRC, GSKIP, APC, MTOR, MT-CO2, STAT3

Caption: Functional cross-talk between the signaling pathways involved in colorectal cancer.Each molecular signaling pathway represents a target for precision therapy, and specific proteins can be used as predictive molecular biomarkers that are essential in the characterization of colorectal cancer as a disease, for determination of personalized care. Approved biological chemotherapies are boxed in red. The Wnt signaling pathway regulates β-catenin concentrations, which finally activate specific target genes, together with members of LEF/ TCF. Ras is a multi-tasking protein that interacts with several effectors. The first Ras effector pathway identified was the Raf-MEK-ERK pathway. Ras/Raf signaling results in mitogen-activated protein kinase activation, which are a group of serine/ threonine kinases that mediate signal transduction from the plasma membrane to the nucleus in response to several extracellular stimulations, such as growth factors and mitogenic factors. The second best-characterized target of Ras signaling is the PI3K pathway, which is an essential player in the Ras-mediated cell survival and proliferation. Changes in PI3K signaling represent one of the most frequent events in human cancers, as well as in colon cancer. It is well known that three tyrosine kinase pathways can activate the PI3K proteins, and in particular, the Ras protein can interact and activate several PI3K proteins. PTEN is a negative regulator of PI3K, with roles in the dephosphorylation and down-regulation of PIP3 levels. The SRC/FAK pathway, the STAT3 pathway, the PI3K/AKT pathway, and the Ras pathways are all cMET target pathways [; ]. On the other hand, cMET is mainly regulated by HIF-1α, the expression of which is stimulated by hypoxia [].VEGF, Vascular Endothelial Growth Factor; VEGFR, Vascular Endothelial Growth Factor Receptor; JAK, Janus Kinase; STAT3, Signal Transducer and Activator of Transcription 3; HGF, Hepatocyte Growth Factor; HGFR, Hepatocyte Growth Factor Receptor; cMET, Mesenchymal to Epithelial Transition factor; SRC, Rous sarcoma oncogene cellular homolog; PIP2, Phosphatidylinositol 3,4 bisphosphate; PIP3, Phosphatidylinositol 3,4,5 trisphosphate; PI3K, Phosphoinositide 3 Kinase; mTOR, mammalian Target Of Rapamycin; HIF-1a, Hypoxia Inducible Factor-1a; HIF-1b, Hypoxia Inducible Factor-1b; PTEN, Phosphatase and Tensin homolog; EGF, Epidermal Growth Factor; EGFR, Epidermal Growth Factor Receptor; B-RAF, v-raf murine sarcoma viral oncogene homolog B1; MEKs, MAPK/Erk Kinase; ERKs, Extracellular signal Regulated Kinase; COX2, Cyclooxigenase 2; PGE2, Prostaglandin E2; c-Myc, avian Myelocytomatosis virus oncogene cellular homolog; GSK3beta, Glycogen Synthase Kinase beta; APC, Adenomatous Polyposis Coli; E-Cad, E-Cadherin; CycD, Cyclin D; TCF, T Cell Factor; LEF, Lymphoid Enhancer Factor; RAS, Rat Sarcoma viral oncogene homolog; AKT, v-Akt Murine Thymoma Viral Oncogene Homolog; WNT, Wingless-Type MMTV Integration Site Family.
Paper: The biological complexity of colorectal cancer: insights into biomarkers for early detection and personalized care. Marina De Rosa, et al. Therap Adv Gastroenterol. 2016 Nov;9(6):861-886. PMC5076770, F2
Pathway figure: The biological complexity of colorectal cancer: insights into biomarkers for early detection and personalized care
